One lipid class (a kind of Glycerophosphoglycerophosphoglycerols), from SwissLipids.
SMILES: O[C@H](COC([*])=O)COP([O-])(=O)OCC(O)COP([O-])(=O)OC[C@H](O)COC([*])=O

This is Dilysocardiolipins.